Organism: Mus musculus
Source: miRTarBase
Content: experimentally tested microRNA to target interactions; genes are those of the organism named

Weak evidence from HITS-CLIP聽, PMID 24038734 (1):
Ehd3

microRNA: hsa-miR-586
